Potential mechanism of action of the EAH by reducing expression of proteins associated with LOX-1 signaling pathway
Pepsin-pancreatin protein hydrolysates from extruded amaranth inhibit markers of atherosclerosis in LPS-induced THP-1 macrophages-like human cells by reducing expression of proteins in LOX-1 signaling pathway. Alvaro Montoya-Rodríguez, et al. Proteome Sci. 2014;12:30-30. PMC4041052, F9

Potential mechanism of action of the EAH by reducing expression of proteins associated with LOX-1 signaling pathway. The red arrows indicate the modulation obtained in this study, for each marker, due to EAH treatment. Numbers 1, 2, 3, 4 and 5 indicate the stages of the atherosclerosis process.

Candidate Homo sapiens genes, from OCR of the figure and alias matching: TNF, CXCL12, ICAM1, IL1A, CCL2, MMP9, NFKB1
